GA20OX1, gibberellin 20 oxidase 1 (Arabidopsis thaliana)

Lipid-related gene in the LIPID MAPS Proteome Database (LMP010362). Gene ID 828645. UniProt Q39110.

Synonyms: ARABIDOPSIS THALIANA GIBBERELLIN 20-OXIDASE 1; AT2301; ATGA20OX1; GA REQUIRING 5; GA20OX1; GA5; GIBBERELLIN 20-OXIDASE; T30C3.90; T30C3_90
Alternate names: gibberellin 20 oxidase 1
EC Number: 1.14.11.-
Summary: Encodes gibberellin 20-oxidase that is involved in the later steps of the gibberellin biosynthetic pathway. Regulated by a circadian clock. Weak expression response to far red light.